Relations of Homo sapiens SIX6 in Comparative Toxicogenomics Database, through Pathway Commons
Gene-to-gene relations here were derived automatically, often by joining two papers through a shared chemical. They need not mean that one gene acts on the other.

SIX6 has its expression controlled by NOG [PMID 27188386].
SIX6 is affected by 4,4'-sulfonyldiphenol [PMID 31601247]; 8'-apo-beta,psi-caroten-8'-al [PMID 17034753]; aflatoxin B1 [PMID 27153756]; all-trans-retinoic acid [PMID 21934132, 23724009]; arsenite(3-) [PMID 23974009]; beta-carotene [PMID 17034753]; bis(2-ethylhexyl) phthalate [PMID 31163220]; butanal [PMID 26079696]; dorsomorphin [PMID 27188386]; entinostat [PMID 26272509, 27188386]; fonofos [PMID 22847954]; mercury dibromide [PMID 27188386]; p-chloromercuribenzoic acid [PMID 26272509]; panobinostat [PMID 26272509, 27188386]; paracetamol [PMID 22230336]; parathion [PMID 22847954]; terbufos [PMID 22847954]; valproic acid [PMID 15901671, 23179753, 28001369].